flvcr1 (ZFIN:ZDB-GENE-041014-359)
Organism: Danio rerio
Type: Gene Ontology causal activity model

Annotated activities:
- flvcr1 acts causally upstream of or within heme metabolic process [mutant phenotype: PMID 25795718]
- flvcr1 acts causally upstream of or within erythrocyte differentiation [mutant phenotype: PMID 25795718]